microRNA: hsa-miR-2277-5p
Species: Homo sapiens
Database: miRTarBase
Content: experimentally tested microRNA to target interactions; genes are those of the organism named

Weak evidence from CLASH, PMID 23622248 (1):
- H2AC18 (H2A clustered histone 18)

Weak evidence from HITS-CLIP, PMID 23313552 (1):
ZBTB7A

Weak evidence from PAR-CLIP, PMID 20371350 (1):
- MARVELD1 (MARVEL domain containing 1)

Weak evidence from PAR-CLIP, PMID 23592263 (11):
BARHL1, CPLX1, KDM6B, NCOR2, NEUROD2, ONECUT3, PAX2, PER1, SEPTIN6, SLC9A3, TULP1

Weak evidence from PAR-CLIP, PMID 24398324 (1):
CTC1

Weak evidence from PAR-CLIP, PMID 26701625 (4):
NFIC, JUND, AMOTL1, PNPLA2

Weak evidence from PAR-CLIP, PMID 27292025 (1):
- LRRC1 (leucine rich repeat containing 1)
